Gibberellin 44 (cpd09080) in ModelSEED biochemistry

formula C20H25O5, charge -1, mass 345.0; SMILES C=C1C[C@]23C[C@@]1(O)CC[C@H]2[C@@]12CCC[C@](C)(C(=O)OC1)[C@H]2[C@@H]3C(=O)[O-]; InChIKey KSBJAONOPKRVRR-LTTRRGSQSA-M

Synonyms: GA44; GA44 (closed lactone form); GA44 free alcohol form; GA44 open lactone form; Gibberellin A44; gibberellin A44; gibberellin A44 (closed lactone form); gibberellin A44 free alcohol form

KEGG C12308; MetaCyc CPD-638

Formed in:
- O2 + 2-Oxoglutarate + Gibberellin A53 => CO2 + Succinate + Gibberellin 44 (rxn31003)
Consumed in:
- O2 + 2-Oxoglutarate + Gibberellin 44 => CO2 + Succinate + H+ + Gibberellin 19 (rxn04965, EC 1.14.11.12)
- O2 + 2-Oxoglutarate + 2 H+ + Gibberellin 44 => CO2 + Succinate + GA98 (rxn25198, EC 1.14.11.-)
- O2 + 2-Oxoglutarate + Gibberellin 44 => CO2 + Succinate + GA38 (rxn30875)